a 1-acyl-sn-glycero-3-phospho-L-serine + (5Z,8Z,11Z,14Z)-eicosatetraenoyl-CoA = 1-acyl-2-(5Z,8Z,11Z,14Z-eicosatetraenoyl)-sn-glycero-3-phospho-L-serine + CoA
Rhea reaction RHEA:37571

Left side:
- a 1-acyl-sn-glycero-3-phospho-L-serine [1-acyl-sn-glycero-3-phosphoserine(1−)]: CHEBI:64379; formula C7H12NO9PR, charge -1; SMILES *C(=O)OC[C@@H](O)COP(=O)([O-])OC[C@H]([NH3+])C(=O)[O-]
- (5Z,8Z,11Z,14Z)-eicosatetraenoyl-CoA [arachidonoyl-CoA(4−)]: CHEBI:57368; formula C41H62N7O17P3S, charge -4; SMILES CCCCC/C=C\C/C=C\C/C=C\C/C=C\CCCC(=O)SCCNC(=O)CCNC(=O)[C@H](O)C(C)(C)COP(=O)([O-])OP(=O)([O-])OC[C@H]1O[C@@H](n2cnc3c(N)ncnc32)[C@H](O)[C@@H]1OP(=O)([O-])[O-]
Right side:
- 1-acyl-2-(5Z,8Z,11Z,14Z-eicosatetraenoyl)-sn-glycero-3-phospho-L-serine [1-acyl-2-arachidonoyl-sn-glycero-3-phosphoserine(1−)]: CHEBI:75065; formula C27H42NO10PR, charge -1; SMILES *C(=O)OC[C@H](COP(=O)([O-])OC[C@H]([NH3+])C(=O)[O-])OC(=O)CCC/C=C\C/C=C\C/C=C\C/C=C\CCCCC
- CoA [coenzyme A(4−)]: CHEBI:57287; formula C21H32N7O16P3S, charge -4; SMILES CC(C)(COP(=O)([O-])OP(=O)([O-])OC[C@H]1O[C@@H](n2cnc3c(N)ncnc32)[C@H](O)[C@@H]1OP(=O)([O-])[O-])[C@@H](O)C(=O)NCCC(=O)NCCS
Reaction SMILES (left to right): *C(=O)OC[C@@H](O)COP(=O)([O-])OC[C@H]([NH3+])C(=O)[O-].CCCCC/C=C\C/C=C\C/C=C\C/C=C\CCCC(=O)SCCNC(=O)CCNC(=O)[C@H](O)C(C)(C)COP(=O)([O-])OP(=O)([O-])OC[C@H]1O[C@@H](N2C=NC3=C2N=CN=C3N)[C@H](O)[C@@H]1OP(=O)([O-])[O-]>>*C(=O)OC[C@H](COP(=O)([O-])OC[C@H]([NH3+])C(=O)[O-])OC(=O)CCC/C=C\C/C=C\C/C=C\C/C=C\CCCCC.CC(C)(COP(=O)([O-])OP(=O)([O-])OC[C@H]1O[C@@H](N2C=NC3=C2N=CN=C3N)[C@H](O)[C@@H]1OP(=O)([O-])[O-])[C@@H](O)C(=O)NCCC(=O)NCCS
Status: approved, chemically balanced.
Gene Ontology function: GO:0106263 1-acylglycerophosphoserine O-acyltransferase activity
Specific form of: a 1-acyl-sn-glycero-3-phospho-L-serine + an acyl-CoA = a 1,2-diacyl-sn-glycero-3-phospho-L-serine + CoA (RHEA:33191)
General form of 1 reaction(s):
- 1-(9Z-octadecenoyl)-sn-glycero-3-phospho-L-serine + (5Z,8Z,11Z,14Z)-eicosatetraenoyl-CoA = 1-(9Z-octadecenoyl)-2-(5Z,8Z,11Z,14Z-eicosatetraenoyl)-sn-glycero-3-phospho-L-serine + CoA (RHEA:37379)

Enzymes curated in Swiss-Prot (4 proteins, 4 organisms):
- Homo sapiens (Human): LPCAT3, Lysophospholipid acyltransferase 5 (Q6P1A2; physiological direction left-to-right; experimental; PMID:18782225)
- Bos taurus (Bovine): LPCAT3, Lysophospholipid acyltransferase 5 (Q3SZL3; physiological direction left-to-right; by similarity)
- Mus musculus (Mouse): Lpcat3, Lysophospholipid acyltransferase 5 (Q91V01; physiological direction left-to-right; by similarity)
- Rattus norvegicus (Rat): Lpcat3, Lysophospholipid acyltransferase 5 (Q5FVN0; physiological direction left-to-right; by similarity)

Literature: PMID:18782225
